Reaction: 2 H2O + 2-(Acetamidomethylene)succinate <-> CO2 + NH3 + Acetate + Succinate semialdehyde (SABIO-RK)
Pathways: Microbial metabolism in diverse environments; Nitrogen metabolism; Vitamin B6 metabolism
KEGG Reaction: R01649